Ncstn (MGI:MGI:1891700)
GO-CAM causal activity model. Organism: Mus musculus.

Annotated activities:
- Ncstn acts causally upstream of or within T cell proliferation [mutant phenotype: PMID 17913918]
- Ncstn acts causally upstream of or within cellular response to calcium ion [mutant phenotype: PMID 24889619]
- Ncstn acts causally upstream of or within glutamate receptor signaling pathway [mutant phenotype: PMID 24889619]
- Ncstn acts causally upstream of or within positive regulation of amyloid precursor protein biosynthetic process [mutant phenotype: PMID 23826707]
- Ncstn acts causally upstream of or within amyloid-beta formation [genetic interaction: PMID 16371134]
- Ncstn acts causally upstream of or within amyloid precursor protein metabolic process [mutant phenotype: PMID 21597003]
- Ncstn acts causally upstream of or within short-term synaptic potentiation [mutant phenotype: PMID 24889619]
- Ncstn acts causally upstream of or within adult behavior [mutant phenotype: PMID 27008863]
- Ncstn acts causally upstream of or within regulation of long-term synaptic potentiation [mutant phenotype: PMID 24889619]
- Ncstn acts causally upstream of or within epithelial cell proliferation [genetic interaction: PMID 17913918]
- Ncstn acts causally upstream of or within neuron apoptotic process [mutant phenotype: PMID 19494151]
- Ncstn acts causally upstream of or within amyloid precursor protein biosynthetic process [mutant phenotype: PMID 18201567]
- Ncstn acts causally upstream of or within G protein-coupled dopamine receptor signaling pathway [mutant phenotype: PMID 27008863]
- Ncstn acts causally upstream of or within central nervous system myelination [mutant phenotype: PMID 27008863]
- Ncstn acts causally upstream of or within learning or memory [mutant phenotype: PMID 19494151]
- Ncstn acts causally upstream of or within amyloid-beta metabolic process [mutant phenotype: PMID 17913918]
- Ncstn acts causally upstream of or within myeloid cell homeostasis [mutant phenotype: PMID 17913918]
- Ncstn has protein binding; input Herpud1 [physical interaction: PMID 21600962]
- Ncstn has protein binding; input Vcp [physical interaction: PMID 21600962]
- Ncstn has protein binding; input Aph1a [physical interaction: PMID 15474363]
- Ncstn has protein binding; input Psen2 [physical interaction: PMID 15474363]
- Ncstn has protein binding; input Psen1 [physical interaction: PMID 21597003]
Other statements:
- Ncstn (contributes to aspartic endopeptidase activity, intramembrane cleaving) [genetic interaction: PMID 16371134]
- Ncstn (contributes to endopeptidase activity) [mutant phenotype: PMID 17913918]
- Ncstn (located in Golgi apparatus) [direct assay: PMID 12646573]
- Ncstn (located in endoplasmic reticulum) [direct assay: PMID 12646573]
- Ncstn (located in lysosome) [direct assay: PMID 25592972]
- Ncstn (located in membrane (part of fibroblast)) [direct assay: PMID 15634781]
- Ncstn (located in membrane) [direct assay: PMID 15886206]
- Ncstn (located in plasma membrane) [direct assay: PMID 18201567]
- Ncstn (located in synaptic vesicle) [direct assay: PMID 25438880]
- Ncstn (part of gamma-secretase complex) [direct assay: PMID 16641999]
- Ncstn (part of protein-containing complex) [direct assay: PMID 21597003]